Pathway: pentose phosphate pathway
Organism: Moorella thermoacetica (strain ATCC 39073 / JCM 9320)

Class: Carbohydrate degradation

Sub-pathway: D-glyceraldehyde 3-phosphate and beta-D-fructose 6-phosphate from D-ribose 5-phosphate and D-xylulose 5-phosphate (non-oxidative stage)
Step 2 of 3: Transaldolase, gene tal (Moth_2403), UniProt Q2RFV4, EC 2.2.1.2
  D-sedoheptulose 7-phosphate + D-glyceraldehyde 3-phosphate = D-erythrose 4-phosphate + beta-D-fructose 6-phosphate [RHEA:17053]
  Location: Cytoplasm
  Evidence for the pathway: by sequence model
